MNXR200093: reaction in the MetaNetX namespace

Reaction: a reduced two electron carrier (MNXM36) + (4Z,7Z,10Z,13Z,16Z,19Z)-docosahexaenoate (MNXM7161) + O2 (MNXM735438) = 20-HDoHE (MNXM733687) + Acceptor (MNXM8975) + H2O (WATER)
Not balanced or not checked.
Compounds:
- a reduced two electron carrier (MNXM36; metacycM:Donor-H2), H4*, charge 0, SMILES [H][*]([H])([H])[H]
- (4Z,7Z,10Z,13Z,16Z,19Z)-docosahexaenoate (MNXM7161; chebi:77016), C22H31O2, charge -1, SMILES CC/C=C\C/C=C\C/C=C\C/C=C\C/C=C\C/C=C\CCC(=O)[O-]
- O2 (MNXM735438; chebi:15379), O2, charge 0, SMILES O=O
- 20-HDoHE (MNXM733687; chebi:72615), C22H32O3, charge 0, SMILES CCC(O)/C=C/C=C\C/C=C\C/C=C\C/C=C\C/C=C\CCC(=O)O
- Acceptor (MNXM8975; keggC:C00028)
- H2O (WATER; mnx:WATER), H2O, charge 0, SMILES [H]O[H]

The same reaction in each source database:
- MetaCyc RXN-23511: (4Z,7Z,10Z,13Z,16Z,19Z)-docosahexaenoate + dioxygen + a reduced two electron carrier => 20-HDoHE + H2O + an oxidized electron carrier
